EC 3.3.2.14: 2,4-dinitroanisole O-demethylase

Reaction catalysed:
- 2,4-dinitroanisole + H2O = 2,4-dinitrophenol + methanol + H(+)
Other names: 2,4-dinitroanisole ether hydrolase; DNAN demethylase
Comments:
- The enzyme, characterized from the bacterium Nocardioides sp. JS1661, is involved in the degradation of 2,4-dinitroanisole.
- Unlike other known O-demethylases, such as EC 1.14.99.15 or EC 1.14.11.32, it does not require oxygen or electron donors, and produces methanol rather than formaldehyde.
Class: Hydrolases (EC 3.-.-.-) > Acting on ether bonds (EC 3.3.-.-) > Ether hydrolases (EC 3.3.2.-)
Rhea reactions: 2,4-dinitroanisole + H2O = 2,4-dinitrophenol + methanol + H(+) (RHEA:44636)
Cofactors recorded on its proteins: Zn(2+) (1)

Swiss-Prot proteins (2 in 1 organisms):
- Nocardioides sp. (strain JS1661): dnhA (A0A096ZEC9), dnhB (A0A096ZED0)
